Text mining of the figure suggests these Homo sapiens genes: KRAS, ARAF, KIT, ATR, SON, RET

Caption: Genomic alterations in signaling molecules that interact with the VEGF angiogenesis pathway at baseline. Percentages of HER2−/HR+ and TNBC tumors (represented on the left and right of each module diagram, respectively) with alterations in signaling molecules that interact with the angiogenesis pathway are shown. Blue highlights the presence of inactivating mutations while red highlights the presence of activating mutations within that gene. The arrows describe whether the interactions are activating or inhibitory upon downstream signaling molecules. Sunitinib and bevacizumab have direct inhibitory effects on certain targets within the signaling cascades which are marked by the symbols. HER2− human epidermal growth factor receptor 2 negative; HR+ hormone receptor positive; TNBC triple-negative breast cancer; VEGF vascular endothelial growth factor
Paper: Serial Tumor Molecular Profiling of Newly Diagnosed HER2-Negative Breast Cancers During Chemotherapy in Combination with Angiogenesis Inhibitors. Joan R. E. Choo, et al. Target Oncol. 2022;17(3):355-368. PMC9217774, F3
Pathway figure: Serial Tumor Molecular Profiling of Newly Diagnosed HER2-Negative Breast Cancers During Chemotherapy in Combination with Angiogenesis Inhibitors
